Pathway figure: Herbal CAM can intervene at multiple steps in the pathogenesis of autoimmune arthritis
Paper: Immunomodulation of Autoimmune Arthritis by Herbal CAM. Shivaprasad H. Venkatesha, et al. Evid Based Complement Alternat Med. 2011;2011:986797. PMC3014691, F3

Caption: Herbal CAM can intervene at multiple steps in the pathogenesis of autoimmune arthritis. Experimental arthritis can be induced in susceptible rodent strains by subcutaneous (s.c.), intradermal (i.d.), or intraarticular injection of an arthritogen (e.g., Mtb, type II collagen, streptococcal cell wall, etc.). The antigens that are injected s.c. or i.d. are directed into the draining lymph nodes where the immune responses involving the antigen-presenting cells, T cells, and B cells are initiated. The activated lymphocytes and other leukocytes then migrate into the joints and initiate arthritic inflammation via a variety of soluble mediators, including proinflammatory cytokine and antibodies (). Herbal CAM can inhibit the initiation and progression of inflammatory arthritis by influencing multiple pathways involved in the disease process. Specific herbs that interfere with particular immune pathway are described in .
